Organism: Homo sapiens
Source: CollecTRI2
Regulator class: DNA-binding transcription factor
Content: signed links from curated resources and from text mining of abstracts (ExTRI2); counts in brackets are statements of an increase or a decrease

Activated targets (14):
- BSND (barttin CLCNK type accessory subunit beta): ExTRI2; PMID 12925600
- CD44 (CD44 molecule (IN blood group)): ExTRI2; PMID 34275926
- DLK1 (delta like non-canonical Notch ligand 1): ExTRI2; PMID 17141158
- EGR2 (early growth response 2): ExTRI2, GEREDB (2 up, 0 down); PMID 15713637
- KCNJ1 (potassium inwardly rectifying channel subfamily J member 1): ExTRI2; PMID 12925600
- MGMT (O-6-methylguanine-DNA methyltransferase): ExTRI2; PMID 33816296
- MIR1275 (microRNA 1275): ExTRI2; PMID 31252264
- NES (nestin): ExTRI2, TFactS; PMID 19147497
- PROM1 (prominin 1): ExTRI2; PMID 34275926
- PTGER3 (prostaglandin E receptor 3): ExTRI2; PMID 12925600
- ROCK1 (Rho associated coiled-coil containing protein kinase 1): ExTRI2 (3 up, 0 down); PMID 30474879
- SLC12A1 (solute carrier family 12 member 1): ExTRI2; PMID 12925600
- THY1 (Thy-1 cell surface antigen): ExTRI2; PMID 34275926
- UMOD (uromodulin): ExTRI2; PMID 12925600

Repressed targets (6):
- MIR30D (microRNA 30d): ExTRI2 (0 up, 2 down); PMID 32615948
- WNT1 (Wnt family member 1): ExTRI2, NTNU Curated (0 up, 2 down); PMID 19527706
- GAS5 (growth arrest specific 5): ExTRI2 (0 up, 3 down); PMID 34352801
- MEG3 (maternally expressed 3): ExTRI2 (0 up, 3 down); PMID 35201451
- TGFB1 (transforming growth factor beta 1): ExTRI2 (2 up, 1 down); PMID 30602452
- AR (androgen receptor): ExTRI2; PMID 11997177

Targets with no sign in the literature, given a positive sign by the database's default rules (8):
- C4A (complement C4A (Chido/Rodgers blood group)): ExTRI2; PMID 11997177
- CDK5 (cyclin dependent kinase 5): ExTRI2; PMID 11859196
- CDK5R1 (cyclin dependent kinase 5 regulatory subunit 1): ExTRI2; PMID 11859196
- EZH2 (enhancer of zeste 2 polycomb repressive complex 2 subunit): ExTRI2; PMID 24631494
- FOXD1 (forkhead box D1): ExTRI2; PMID 31252264
- FOXO3 (forkhead box O3): ExTRI2; PMID 35264092
- POU3F1 (POU class 3 homeobox 1): ExTRI2; PMID 19527706
- SERPINE2 (serpin family E member 2): TFactS

Regulator: POU3F3 (POU class 3 homeobox 3)
